algn-2, Protein F09E5.2 (Caenorhabditis elegans)

Lipid-related gene in the LIPID MAPS Proteome Database (LMP007940). Gene ID 173912. UniProt Q19265.

Synonyms: CELE_F09E5.2
GO function: GDP-Man:Man1GlcNAc2-PP-Dol alpha-1,3-mannosyltransferase activity (IEA); glycolipid 6-alpha-mannosyltransferase activity (IEA)
GO process: biosynthetic process (IEA)
Domains: ALG2; Glyco_trans_4_N; Glycosyl transferase, family 1